LPS lipid A biosynthesis in Prochlorococcus marinus (strain MIT 9211)

Class: Bacterial outer membrane biogenesis

Member: Bifunctional protein GlmU, gene glmU (P9211_10391), UniProt A9BAV8, EC 2.7.7.23, 2.3.1.157
  alpha-D-glucosamine 1-phosphate + acetyl-CoA = N-acetyl-alpha-D-glucosamine 1-phosphate + CoA + H(+) [RHEA:13725]
  N-acetyl-alpha-D-glucosamine 1-phosphate + UTP + H(+) = UDP-N-acetyl-alpha-D-glucosamine + diphosphate [RHEA:13509]
  Cofactors: Mg(2+)
  Location: Cytoplasm
  Evidence for the pathway: by sequence model
